Valproic Acid Metabolism Pathway
Source: PathBank, through Pathway Commons. Organism: Homo sapiens.
The pairs below are inferred automatically from reactions and complexes. Any citations are for those, not for the pair itself.

Binary relations derived from the pathway's reactions:
ACSM1 catalyses a step that precedes the step catalysed by ACADSB [PMID 2112956, 2565344, 3297476, 10434065, 11470804].
HADHA catalyses a step that precedes the step catalysed by ACADSB; ACSM1 [PMID 10434065, 11470804, 12616642, 19737925].
HADHB catalyses a step that precedes the step catalysed by ACADSB [PMID 1047780, 2565344, 3035565, 7698750, 7923814, 8276399 and 10 more]; ACSM1 [PMID 3297476, 7649996, 7775433, 7923814, 9469587, 9568246 and 11 more].
Coenzyme A is consumed under control of ACADSB, ACSM1.
UDP-alpha-D-glucuronic acid is consumed under control of UGT1A3.
valproic acid is consumed under control of ACSM1, UGT1A3; CYP2A6 [PMID 12487152, 16945988]; CYP2B6 [PMID 16945988]; CYP2C9 [PMID 16945988, 20602621].
4-ene-Valproic acid is consumed under control of ACADSB.
3-Hydroxyvalproic acid is used to produce 3-Oxovalproic acid.
4-Hydroxyvalproic acid is used to produce 2-n-Propyl-4-oxopentanoic acid.
5-Hydroxyvalproic acid is used to produce 2-Propylglutaric acid.
Coenzyme A is used to produce adenosine 5'-monophosphate.
UDP-alpha-D-glucuronic acid is used to produce UDP, Valproic acid glucuronide.
valproic acid is used to produce 2-n-Propyl-2-pentenoic acid, 2-n-Propyl-3-pentenoic acid, 3-Hydroxyvalproic acid, 4-Hydroxyvalproic acid, 4-ene-Valproic acid, 5-Hydroxyvalproic acid, UDP, Valproic acid glucuronide, adenosine 5'-monophosphate.
4-ene-Valproic acid is used to produce 2-Propyl-2,4-pentadienoic acid.
2-n-Propyl-2-pentenoic acid is used to produce 3-Hydroxyvalproic acid.
2-n-Propyl-4-oxopentanoic acid is used to produce 2-Propylsuccinic acid.
ACSM1 controls production of adenosine 5'-monophosphate [PMID 3297476, 11470804].
CYP2A6 controls production of 3-Hydroxyvalproic acid, 4-Hydroxyvalproic acid, 4-ene-Valproic acid, 5-Hydroxyvalproic acid.
Each of CYP2B6, CYP2C9 controls production of 4-Hydroxyvalproic acid, 4-ene-Valproic acid, 5-Hydroxyvalproic acid.
Each of HADHA, HADHB controls production of pentanoyl-CoA, propionyl-CoA.
HSD17B10 controls production of valproic acid.
UGT1A3 controls production of Valproic acid glucuronide; UDP [PMID 8687483, 12433823, 14570768, 15135306, 16258079].
Coenzyme A reacts with 4-ene-Valproic acid, valproic acid.
UDP-alpha-D-glucuronic acid reacts with valproic acid.
Found in complexes with one another: HADHA, HADHB [PMID 8163672, 14681455, 29915090].

Genes (9): ACADSB, ACSM1, CYP2A6, CYP2B6, CYP2C9, HADHA, HADHB, HSD17B10, UGT1A3
Small molecules (19): 2-Propyl-2,4-pentadienoic acid; 2-Propylglutaric acid; 2-Propylsuccinic acid; 2-n-Propyl-2-pentenoic acid; 2-n-Propyl-3-pentenoic acid; 2-n-Propyl-4-oxopentanoic acid; 3-Hydroxyvalproic acid; 3-Oxovalproic acid; 4-Hydroxyvalproic acid; 4-ene-Valproic acid; 5-Hydroxyvalproic acid; Coenzyme A; UDP; UDP-alpha-D-glucuronic acid; Valproic acid glucuronide; adenosine 5'-monophosphate; pentanoyl-CoA; propionyl-CoA; valproic acid